# ssc-miR-503

Organism: Sus scrofa
Source: miRTarBase
Content: experimentally tested microRNA to target interactions; genes are those of the organism named

Repressed targets with strong evidence (1):
- EGF (epidermal growth factor): Luciferase reporter assay, qRT-PCR; PMID 32138165
